Activation (MetaCyc pathway class)

ModelSEED biochemistry holds 83 reactions in this class.

Broader classes: Activation/Inactivation/Interconversion

Narrower classes: Glucosinolate Activation

Pathways whose reactions all fall in this class (14):
- acyl carrier protein activation (2 reactions)
- aromatic  glucosinolate activation (5 reactions)
- DIMBOA-glucoside activation (2 reactions)
- ecdysteroid metabolism (arthropods) (5 reactions)
- ethionamide activation (5 reactions)
- glucosinolate activation (8 reactions)
- indole glucosinolate activation (herbivore attack) (19 reactions)
- indole glucosinolate activation (intact plant cell) (17 reactions)
- indole-3-acetate activation I (2 reactions)
- indole-3-acetate activation II (9 reactions)
- indole-3-acetate biosynthesis V (bacteria and fungi) (1 reactions)
- isoniazid activation (2 reactions)
- long-chain fatty acid activation (7 reactions)
- sulfate activation for sulfonation (3 reactions)